Text mining of the figure suggests these Homo sapiens genes: NLRP3, APC, IL4
Text mining of the figure suggests these Mus musculus genes: Nlrp3, Apc, Il1, Il4

Caption: Proposed mechanism of ICD-related proteins regulating immune microenvironment and fibrosis in IPF. In high-risk IPF patients, activation of ICD leads to the release of DAMPs, which stimulate the NLRP3-CASP1-IL1β signaling pathway. This activation is associated with increased infiltration of monocytes and mast cells, along with a reduction in NK cell levels. These immune alterations are linked to enhanced M2 macrophage polarization and elevated production of IL10 and IL13. The resulting immune environment weakens antigen presentation and cytotoxic responses, thereby facilitating fibroblast activation and progressive fibrotic remodeling. APC, antigen-presenting cell; ATP, adenosine triphosphate; DAMPs, damage-associated molecular patterns; ICD, immunogenic cell death; IPF, idiopathic pulmonary fibrosis; MHC, major histocompatibility complex; NK, natural killer
Paper: Bioinformatics and experimental animal model reveal the prognostic value of immunogenic cell death-related proteins in idiopathic pulmonary fibrosis. Meng Li, et al. J Thorac Dis. 2025 Oct 29;17(10). PMC12603469, F11
Pathway figure: ICD-related proteins regulating immune microenvironment and fibrosis in IPF
